# Maraciclatide (USAN/INN)
KEGG drug D09929

Properties:
- Formula: C72H120N20O21S3
- Exact mass: 1696.8099
- Mol weight: 1698.05

Efficacy:
- Diagnostic

Targets:
- ITGAV/ITGB3

Pathways of the targets:
- Focal adhesion (hsa04510)
- ECM-receptor interaction (hsa04512)
- Cell adhesion molecule (CAM) interaction (hsa04514)

Classification:
- Target-based classification of drugs > Cell surface molecules and ligands > Cell adhesion molecules: other families > Integrins > ITGAV/ITGB3

Cross-references:
- PubChem: 135626664
- LigandBox: D09929
